SNORD18A (Homo sapiens): relations recorded in Comparative Toxicogenomics Database

SNORD18A is affected by Lactic Acid [PMID 30851411]; leflunomide [PMID 28988120].